Reaction catalysed:
- barbiturate + H2O = 3-oxo-3-ureidopropanoate
Rhea reactions: barbiturate + H2O = 3-oxo-3-ureidopropanoate (RHEA:18653)
Pathways recorded on its proteins:
- Pyrimidine metabolism; uracil degradation via oxidative pathway; malonate and urea from uracil (3)

Swiss-Prot proteins (3 in 2 organisms):
- Nocardioides sp. (strain ATCC BAA-499 / JS614): Noca_1505 (A1SGT4), Noca_4270 (A1SPN2)
- Rhodococcus erythropolis (Arthrobacter picolinophilus): bar (Q8RSQ2)

This is EC 3.5.2.1, barbiturase.
Class: Hydrolases (EC 3.-.-.-) > Acting on carbon-nitrogen bonds, other than peptide bonds (EC 3.5.-.-) > In cyclic amides (EC 3.5.2.-)
Comments:
- Specific for barbiturate as substrate.
- Forms part of the oxidative pyrimidine-degrading pathway in some microorganisms, along with EC 1.17.99.4 and EC 3.5.1.95.
- It was previously thought that the end-products of the reaction were malonate and urea.
- May be involved in the regulation of pyrimidine metabolism, along with EC 2.4.2.9.
